Caption: Schematic representation of the HHV-6A replication cycle. A diagram of the proposed replication cycle for HHV-6A is shown. HHV-6A gH/gL/gQ1/gQ2 binds to CD46 (1) and enters the cell via endocytosis (2). The deenveloped nucleocapsid is then transported to the nucleus (3, 4), where the viral genome is released (5). After viral gene transcription and genome replication (6), the progeny DNA is encapsidated (7), and the capsid buds into the perinuclear cisternae (8). The capsid acquires a primary envelope in the perinuclear space (9), and deenvelopment occurs in the cytoplasm (10). The nucleocapsid acquires the final envelope by budding into TGN- or post-TGN-derived membrane (11). Vacuoles containing virions expand and form MVBs (12), then the mature enveloped virions are released via the exosomal pathway (13).
Paper: Features of Human Herpesvirus-6A and -6B Entry. Takahiro Maeki, et al. Adv Virol. 2012;2012:384069. PMC3485865, F1
Pathway figure: Schematic representation of the HHV-6A replication cycle
